MNXR103763: RE2975

Reaction: H(+) + O2 + (1S)-1,25-dihydroxy-24-oxocalciol + NADPH = NADP(+) + (1S)-1,23,25-trihydroxy-24-oxocalciol + H2O
Mass and charge balanced.
Compounds:
- H(+) (MNXM1; mnx:PROTON), H, charge 1, SMILES [H+]
- O2 (MNXM735438; chebi:15379), O2, charge 0, SMILES O=O
- (1S)-1,25-dihydroxy-24-oxocalciol (MNXM735795; chebi:47812), C27H42O4, charge 0, SMILES C=C1/C(=C\C=C2/CCC[C@]3(C)[C@@H]([C@H](C)CCC(=O)C(C)(C)O)CC[C@@H]23)C[C@@H](O)C[C@@H]1O
- NADPH (MNXM738702; chebi:57783), C21H26N7O17P3, charge -4, SMILES NC(=O)C1=CN([C@@H]2O[C@H](COP(=O)([O-])OP(=O)([O-])OC[C@H]3O[C@@H](N4C=NC5=C4N=CN=C5N)[C@H](OP(=O)([O-])[O-])[C@@H]3O)[C@@H](O)[C@H]2O)C=CC1
- NADP(+) (MNXM5; chebi:58349), C21H25N7O17P3, charge -3, SMILES NC(=O)C1=CC=C[N+]([C@@H]2O[C@H](COP(=O)([O-])OP(=O)([O-])OC[C@H]3O[C@@H](N4C=NC5=C4N=CN=C5N)[C@H](OP(=O)([O-])[O-])[C@@H]3O)[C@@H](O)[C@H]2O)=C1
- (1S)-1,23,25-trihydroxy-24-oxocalciol (MNXM739212; chebi:47813), C27H42O5, charge 0, SMILES C=C1/C(=C\C=C2/CCC[C@]3(C)[C@@H]([C@H](C)CC(O)C(=O)C(C)(C)O)CC[C@@H]23)C[C@@H](O)C[C@@H]1O
- H2O (WATER; mnx:WATER), H2O, charge 0, SMILES [H]O[H]

The same reaction in each source database:
- BiGG RE2975C (RE2975): H2O H2O + Nicotinamide adenine dinucleotide phosphate + 24-oxo-1alpha,23,25-trihydroxyvitamin D3 = H+ + Nicotinamide adenine dinucleotide phosphate - reduced + O2 O2 + 24-oxo-1alpha,25-dihydroxyvitamin D3
- BiGG RE2975M (RE2975): H2O H2O + Nicotinamide adenine dinucleotide phosphate + 24-oxo-1alpha,23,25-trihydroxyvitamin D3 = H+ + Nicotinamide adenine dinucleotide phosphate - reduced + O2 O2 + 24-oxo-1alpha,25-dihydroxyvitamin D3
- VMH RE2975C: O2 + h + Nicotinamide adenine dinucleotide phosphate - reduced + 24-oxo-1alpha,25-dihydroxyvitamin D3 => Water + Nicotinamide adenine dinucleotide phosphate + 24-oxo-1alpha,23,25-trihydroxyvitamin D3
- VMH RE2975M: O2 + h + Nicotinamide adenine dinucleotide phosphate - reduced + 24-oxo-1alpha,25-dihydroxyvitamin D3 => Water + Nicotinamide adenine dinucleotide phosphate + 24-oxo-1alpha,23,25-trihydroxyvitamin D3
